Organism: Homo sapiens

Complexes listed under this subunit:
DCC, [this subunit] [PDB; PDB:3au4]
[this subunit] x2 [PDB; PDB:3au5, PDB:5i0h, PDB:2lw9]

Subunit: MYO10